zafirlukast
Cavia porcellus, Comparative Toxicogenomics Database, MeSH C062735

Interactions in context:
- acivicin inhibits the reaction [zafirlukast inhibits the reaction [Leukotriene C4 results in increased activity of CYSLTR1 protein]] (PMID 1651863)
- zafirlukast binds to and results in decreased activity of CYSLTR1 protein (PMID 10509933, 1651863, 18651869)
- zafirlukast inhibits the reaction [Leukotriene C4 results in increased activity of CYSLTR1 protein] (PMID 1651863)
- zafirlukast inhibits the reaction [Leukotriene D4 binds to and results in increased activity of CYSLTR1 protein] (PMID 18651869, 9620942)
